2-Oxoadipate (cpd00269) in ModelSEED biochemistry

formula C6H6O5, charge -2, mass 158.0; SMILES O=C([O-])CCCC(=O)C(=O)[O-]; InChIKey FGSBNBBHOZHUBO-UHFFFAOYSA-L

Synonyms: 2-Oxoadipic acid; 2-keto-adipate; 2-ketoadipate; 2-oxoadipic acid; 2-oxohexanedioate; 2-oxohexanedioic acid dianion; 2-oxohexanedionic acid; alpha-ketoadipate

KEGG C00322; MetaCyc 2K-ADIPATE; ChEBI 57499; BiGG 2oxoadp

Formed in:
- NAD + Homoisocitrate <=> NADH + CO2 + 2-Oxoadipate (rxn01419, EC 1.1.1.286, 1.1.1.87)
- H+ + Oxaloglutarate => CO2 + 2-Oxoadipate (rxn01420, EC 1.1.1.87)
- H2O + NADH + H+ + o-Aminomuconate => NAD + NH3 + 2-Oxoadipate (rxn01421, EC 1.5.1.-)
- H2O + NADPH + H+ + o-Aminomuconate => NADP + NH3 + 2-Oxoadipate (rxn01422, EC 1.5.1.-)
- 2-Oxoglutarate + L-2-Aminoadipate <=> L-Glutamate + 2-Oxoadipate (rxn01423, EC 2.6.1.39)
- 2-Oxoadipate [outside] <=> 2-Oxoadipate [inside] (rxn09803)
- Glutarate => 2-Oxoadipate (rxn24659)
- 2-Oxoglutarate + alpha-aminoadipate <=> L-Glutamate + 2-Oxoadipate (rxn33144, EC 2.6.1.39)
- NADH + H+ + (3E)-2-oxohex-3-enedioate => NAD + 2-Oxoadipate (rxn44063)
- Glyoxalate + L-2-Aminoadipate <=> Glycine + 2-Oxoadipate (rxn56663)
Consumed in:
- NADH + H+ + 2-Oxoadipate <=> NAD + 2-Hydroxyadipate (rxn01417, EC 1.1.1.172)
- NAD + CoA + 2-Oxoadipate <=> NADH + CO2 + Glutaryl-CoA (rxn01418, EC 1.2.4.2, 1.8.1.4)
- H+ + Lipoamide + 2-Oxoadipate <=> CO2 + S-Glutaryldihydrolipoamide (rxn01424, EC 1.2.4.2)
- H2O + Acetyl-CoA + 2-Oxoadipate => CoA + H+ + (R)-(homo)2citrate (rxn11858, EC 4.1.3.-)
- Lipoamide + 2-Oxoadipate <=> CO2 + S-Glutaryldihydrolipoamide-E (rxn11955, EC 1.2.4.2)
- H+ + 2-Oxoadipate + Enzyme N6-(lipoyl)lysine <=> CO2 + S-Glutaryldihydrolipoamide-E (rxn39315)
- H2O + 2-Oxoadipate => CO2 + 2 H+ + Glutarate (rxn46681)
- H+ + 2-Oxoadipate + (R)-N(6)-lipoyl-L-lysyl-[dihydrolipoyllysine-residue succinyltransferase] <=> CO2 + (R)-N6-(S8-glutaryldihydrolipoyl)-L-lysyl-[dihydrolipoyllysine-residue succinyltransferase] (rxn56740)
- 2-Oxoadipate + L-Kynurenine => H2O + L-2-Aminoadipate + Kynurenate (rxn56842)
- 2-Oxoadipate + L-Kynurenine <=> L-2-Aminoadipate + 4-(2-Aminophenyl)-2,4-dioxobutanoate (rxn56843)
- O2 + 2-Oxoadipate => CO2 + (R)-2-Hydroxyglutarate (rxn59006)